# gmuR regulon

Organism: Bacillus subtilis 168
Source: SubtiWiki

transcriptional repressor (GntR family)

Repressed targets (8):
Operon gmuB-gmuA-gmuC-gmuD-gmuR-gmuE-gmuF-gmuG
  - gmuB (BSU_05810), glucomannan-specific lichenan-specific PTS, EIIB component
  - gmuA (BSU_05820), glucomannan-specific lichenan-specific PTS, EIIA component
  - gmuC (BSU_05830), glucomannan-specific lichenan-specific PTS, EIIC component
  - gmuD (BSU_05840), phospho-beta-mannosidase
  - gmuR (BSU_05850), transcriptional repressor (GntR family)
  - gmuE (BSU_05860), mannose kinase
  - gmuF (BSU_05870), mannose-6-P-isomerase
  - gmuG (BSU_05880), beta-1,4-mannanase

Regulator gene: transcriptional regulator (GntR family)
Function: regulation of glucomannan utilization
Locus: BSU_05850
